Reaction: Pseudomonas aeruginosa LPS core precursor 6+KDO2-lipidA (MNXM12802) + 3 ATP (MNXM3) = Pseudomonas aeruginosa LPS core precursor 7+KDO2-lipidA (MNXM12803) + 3 ADP (MNXM40333)
Not balanced or not checked.
Compounds:
- Pseudomonas aeruginosa LPS core precursor 6+KDO2-lipidA (MNXM12802; seedM:cpd17063)
- ATP (MNXM3; chebi:30616), C10H12N5O13P3, charge -4, SMILES NC1=NC=NC2=C1N=CN2[C@@H]1O[C@H](COP(=O)([O-])OP(=O)([O-])OP(=O)([O-])[O-])[C@@H](O)[C@H]1O
- Pseudomonas aeruginosa LPS core precursor 7+KDO2-lipidA (MNXM12803; seedM:cpd17064)
- ADP (MNXM40333; chebi:456216), C10H12N5O10P2, charge -3, SMILES NC1=NC=NC2=C1N=CN2[C@@H]1O[C@H](COP(=O)([O-])OP(=O)([O-])[O-])[C@@H](O)[C@H]1O

The same reaction in each source database:
- ModelSEED: 3 ATP + Pseudomonas aeruginosa LPS core precursor 6+KDO2-lipidA = 3 ADP + 3 H+ + Pseudomonas aeruginosa LPS core precursor 7+KDO2-lipidA

Names: Pseudomonas aeruginosa LPS lumped 2,4,and 6 heptokinases; PA_CORE7s

Source identifiers: ModelSEED rxn13870
MetaNetX MNXR137783
